Benomyl
Danio rerio, Comparative Toxicogenomics Database, MeSH D001542

Benomyl results in decreased expression of mRNA:
- gata4, myh6, myh7, nkx2-5, tbx2b (PMID 36471152)

Benomyl results in increased expression of mRNA:
- casp9, nppa, tp53 (PMID 36471152)

Benomyl results in decreased activity of protein:
- cat (PMID 36471152)

Effects on cell and tissue processes:
- Benomyl results in increased apoptotic process, in Heart (PMID 36471152)
- Benomyl results in increased apoptotic process, in Head (PMID 36471152)
- Benomyl results in increased detection of oxidative stress, in Heart (PMID 36471152)
- Benomyl results in increased detection of oxidative stress, in Head (PMID 36471152)
- Benomyl results in increased detection of oxidative stress, in Embryo, Nonmammalian (PMID 36471152)
- [Benomyl results in increased detection of oxidative stress] which results in increased abundance of Malondialdehyde, in Embryo, Nonmammalian (PMID 36471152)
- [Benomyl results in increased detection of oxidative stress] which results in increased abundance of Reactive Oxygen Species, in Embryo, Nonmammalian (PMID 36471152)
- Benomyl affects embryonic skeletal system development, in Spine (PMID 36471152)
- Benomyl affects larval development, in Body Regions (PMID 36471152)
- Benomyl affects larval development, in Cardiovascular System (PMID 36471152)
- Benomyl affects larval heart development, in Heart Atria (PMID 36471152)
- Benomyl affects larval heart development, in Heart Ventricles (PMID 36471152)
- Benomyl affects regulation of heart rate, in Heart (PMID 36471152)
- Benomyl results in increased superoxide dismutase activity, in Embryo, Nonmammalian (PMID 36471152)
- Benomyl affects vitellogenesis, in Yolk Sac (PMID 36471152)
